# 3,6,7,8-Tetrahydroxy-2-naphthoate <=> 3-Hydroxy-6,7,8-trimethoxy-2-naphthoate
KEGG reaction R11388

[Equation]
3,6,7,8-Tetrahydroxy-2-naphthoate <=> 3-Hydroxy-6,7,8-trimethoxy-2-naphthoate

[Compounds]
3,6,7,8-Tetrahydroxy-2-naphthoate (C21321, C11H8O6)
3-Hydroxy-6,7,8-trimethoxy-2-naphthoate (C21322, C14H14O6)

[Substrate-product pairs]
3,6,7,8-Tetrahydroxy-2-naphthoate / 3-Hydroxy-6,7,8-trimethoxy-2-naphthoate (RC02394)

[Pathways]
Biosynthesis of enediyne antibiotics (map01059)
Metabolic pathways (map01100)
Biosynthesis of secondary metabolites (map01110)

[Modules]
Kedarcidin 2-hydroxynaphthoate moiety biosynthesis, malonyl-CoA => 3,6,8-trihydroxy-2-naphthoate => 3-hydroxy-7,8-dimethoxy-6-isopropoxy-2-naphthoyl-CoA (M00831)

[Enzymes]
(EC 2.1.1.-)

[Orthologs]
O-methyltransferase (kedN1, K21223)

[Comment]
proposed pathway
incomplete reaction
